Pathway: L-arginine biosynthesis
Organism: Vesicomyosocius okutanii subsp. Calyptogena okutanii (strain HA)

Class: Amino-acid biosynthesis

Sub-pathway: L-arginine from L-ornithine and carbamoyl phosphate
Step 2 of 3: Argininosuccinate synthase, gene argG (COSY_0154), UniProt A5CXM9, EC 6.3.4.5
  L-citrulline + L-aspartate + ATP = 2-(N(omega)-L-arginino)succinate + AMP + diphosphate + H(+) [RHEA:10932]
  Location: Cytoplasm
  Evidence for the pathway: by sequence model

Sub-pathway: N(2)-acetyl-L-ornithine from L-glutamate
Step 2 of 4: Acetylglutamate kinase, gene argB (COSY_0223), UniProt A5CXF1, EC 2.7.2.8
  N-acetyl-L-glutamate + ATP = N-acetyl-L-glutamyl 5-phosphate + ADP [RHEA:14629]
  Location: Cytoplasm
  Function: Catalyzes the ATP-dependent phosphorylation of N-acetyl-L-glutamate.
  Evidence for the pathway: by sequence model
Step 3 of 4: N-acetyl-gamma-glutamyl-phosphate reductase, gene argC (COSY_0960), UniProt A5CVH0, EC 1.2.1.38
  N-acetyl-L-glutamate 5-semialdehyde + phosphate + NADP(+) = N-acetyl-L-glutamyl 5-phosphate + NADPH + H(+) [RHEA:21588]
  Location: Cytoplasm
  Evidence for the pathway: by sequence model
